MNXR121707: reaction in the MetaNetX namespace

Reaction: 6alpha-hydroxytyphasterol + an oxidized flavin + H2O = a reduced flavin + 6-deoxotyphasterol + O2
Not balanced or not checked.
Compounds:
- 6alpha-hydroxytyphasterol (MNXM147865; chebi:188495), C28H50O4, charge 0, SMILES CC(C)[C@H](C)[C@@H](O)[C@H](O)[C@@H](C)[C@H]1CC[C@H]2[C@@H]3C[C@H](O)[C@H]4C[C@H](O)CC[C@]4(C)[C@H]3CC[C@]12C
- an oxidized flavin (MNXM729100; chebi:60531), C12H8N4O2*, charge -1, SMILES [*]N1C2=CC(C)=C(C)C=C2N=C2C(=O)[N-]C(=O)N=C21
- H2O (WATER; mnx:WATER), H2O, charge 0, SMILES [H]O[H]
- a reduced flavin (MNXM728238; chebi:62787), C12H11N4O2*, charge 0, SMILES [*]N1C2=CC(C)=C(C)C=C2NC2=C1NC(=O)NC2=O
- 6-deoxotyphasterol (MNXM732428; chebi:20717), C28H50O3, charge 0, SMILES CC(C)[C@H](C)[C@@H](O)[C@H](O)[C@@H](C)[C@H]1CC[C@H]2[C@@H]3CC[C@H]4C[C@H](O)CC[C@]4(C)[C@H]3CC[C@]12C
- O2 (MNXM735438; chebi:15379), O2, charge 0, SMILES O=O

The same reaction in each source database:
- MetaCyc RXN-4241: 6-deoxotyphasterol + dioxygen + a reduced [NADPH-hemoprotein reductase] => 6-hydroxytyphasterol + H2O + an oxidized [NADPH-hemoprotein reductase]
